Reaction: 3,3'-dimethoxy-trans-stilbene-4,4'-diol + O2 = 2 vanillin
Mass and charge balanced.
Compounds:
- 3,3'-dimethoxy-trans-stilbene-4,4'-diol (MNXM1371724; chebi:36390), C16H16O4, charge 0, SMILES COC1=C(O)C=CC(/C=C/C2=CC(OC)=C(O)C=C2)=C1
- O2 (MNXM735438; chebi:15379), O2, charge 0, SMILES O=O
- vanillin (MNXM754; chebi:18346), C8H8O3, charge 0, SMILES COC1=CC(C=O)=CC=C1O

The same reaction in each source database:
- KEGG: 1,2-Bis(4-hydroxy-3-methoxyphenyl)ethylene + Oxygen <=> 2 4-Hydroxy-3-methoxy-benzaldehyde
- MetaCyc: dioxygen + 4,4'-dihydroxy-3,3'-dimethoxystilbene => 2 vanillin
- ModelSEED: O2 + 1,2-Bis(4-hydroxy-3-methoxyphenyl)ethylene = 2 Vanillin

Names: 1,2-bis(4-hydroxy-3-methoxyphenyl)ethylene:oxygen oxidoreductase (alpha-beta-bond-cleaving); (alpha-beta-bond-cleaving); 1,2-Bis(4-hydroxy-3-methoxyphenyl)ethylene:oxygen oxidoreductase; 1,2-bis(4-hydroxy-3-methoxyphenyl)ethylene:oxygen oxidoreductase (alphabeta-bond-cleaving); R00043; lignostilbene alphabeta-dioxygenase
EC numbers: 1.13.11.43 (lignostilbene alphabeta-dioxygenase)
Source identifiers: KEGG R00043, MetaCyc LIGNOSTILBENE-ALPHA-BETA-DIOXYGENASE-RXN, ModelSEED rxn00034
MetaNetX MNXR195614
